Organism: Homo sapiens
Source: CollecTRI2
Regulator class: candidate transcription cofactor
Content: signed links from curated resources and from text mining of abstracts (ExTRI2); counts in brackets are statements of an increase or a decrease

Activated targets (8):
- TFEB (transcription factor EB): ExTRI2 (2 up, 0 down); PMID 32753672, 35166325
- MTDH (metadherin): ExTRI2 (2 up, 0 down); PMID 29088804
- GRIA1 (glutamate ionotropic receptor AMPA type subunit 1): ExTRI2; PMID 19001416
- NLRP3 (NLR family pyrin domain containing 3): ExTRI2 (2 up, 0 down); PMID 37565157, 36238641
- AR (androgen receptor): ExTRI2 (2 up, 0 down); PMID 31803623
- EGFR (epidermal growth factor receptor): ExTRI2 (3 up, 0 down); PMID 26164772
- OPRK1 (opioid receptor kappa 1): ExTRI2 (2 up, 0 down); PMID 21388957, 16431922, 19001416
- ULK1 (unc-51 like autophagy activating kinase 1): ExTRI2; PMID 34798055

Targets with no sign in the literature, given a positive sign by the database's default rules (3):
- TEX264 (testis expressed 264, ER-phagy receptor): ExTRI2; PMID 31006537
- GABARAP (GABA type A receptor-associated protein): ExTRI2; PMID 25224329
- TIAM1 (TIAM Rac1 associated GEF 1): ExTRI2; PMID 27308540

Regulator: GABARAPL1 (GABA type A receptor associated protein like 1)
